MNXR149801: 5beta-cholestane-3alpha,7alpha-diol,NADPH:oxygen oxidoreductase(12alpha-hydroxylating)

Reaction: H(+) (MNXM1) + 5beta-cholestane-3alpha,7alpha-diol (MNXM730484) + O2 (MNXM735438) + NADPH (MNXM738702) = NADP(+) (MNXM5) + 5beta-cholestane-3alpha,7alpha,12alpha-triol (MNXM730486) + H2O (WATER)
Mass and charge balanced.
EC numbers: 1.14.13.96 (Transferred entry: 1.14.14.139)

The same reaction in each source database:
- ModelSEED rxn04983 (5beta-cholestane-3alpha,7alpha-diol,NADPH:oxygen oxidoreductase(12alpha-hydroxylating); 5beta-cholestane-3alpha,7alpha-diol 12alpha-hydroxylase; 5beta-cholestane-3alpha,7alpha-diol 12alpha-monooxygenase; 5beta-cholestane-3alpha,7alpha-diol,NADPH:oxygen; 5beta-cholestane-3alpha,7alpha-diol,NADPH:oxygen oxidoreductase (12alpha-hydroxylating); CYP8B1; R07204; cytochrome P450 8B1; sterol 12alpha-hydroxylase (ambiguous)): NADPH + O2 + H+ + 5beta-Cholestane-3alpha,7alpha-diol = H2O + NADP + 3alpha,7alpha,12alpha-Trihydroxycoprostane
